Oxidative phosphorylation in Arabidopsis thaliana (Mouse-ear cress)

Class: Energy metabolism

Member: Cytochrome c oxidase subunit 1, gene COX1 (AtMg01360), UniProt P60620, EC 7.1.1.9
  4 Fe(II)-[cytochrome c] + O2 + 8 H(+)(in) => 4 Fe(III)-[cytochrome c] + 2 H2O + 4 H(+)(out) [RHEA:11436]
  Cofactors: heme, Cu cation
  Location: Mitochondrion inner membrane; Multi-pass membrane protein
  Evidence for the pathway: by similarity
